Convergent/divergent pathways
Cracking the Resistance Code: The Molecular Reclassification of Cancer and Precision Therapy Strategies. Mina Nikanjam, et al. Semin Cancer Biol. 2025 Dec;117(NA). PMC12673920, F3

A. Both the FGFR and PDGFR pathways converge on MEK; however, MEK inhibition does not stop tumor growth since other pathways such as PI3K and JAK that are also activated by FGFR and PDGFR.B. Simultaneous blockade of the FGFR and PDGFR pathways with separate FGFR and PDGFR inhibitors will lead to effective blockade of both pathways and tumor shrinkage

Automatic matches of the figure's words to Homo sapiens gene names (unchecked): FGFR1, FGFR2, FGFR3, FGFR4, FGFRL1, PIK3CA, PIK3CB, PIK3CD, PIK3CG, PIK3R3, PIK3R4, PIK3R5, PIK3R6, PIK3R1, PIK3R2, MAP2K7, MAP2K1, MAP2K2, JAK1, JAK2, JAK3, TYK2, PDGFRB, PDGFRA
